bromophos
Homo sapiens, Comparative Toxicogenomics Database, MeSH C100092

Bromophos results in increased activity of protein:
- ESR1, ESR2 (PMID 15064155)

Bromophos metabolite affects the activity of protein:
- TP53 (PMID 35435491)
